PreQ1 regulon
Clostridium hiranonis DSM 13275, RegPrecise 3

Biological process: Queuosine biosynthesis
Effector: Pre-queuosine1
Regulator family: RF00522
Regulog: PreQ1 - Clostridiaceae
Regulator type: RNA regulatory element
Size: 2 genes in 1 operons
Method: comparative genomics reconstruction; positions are relative to the first gene's start codon

Regulated operons:
Operon iunH-qrtT
  Element: TGGGGCTTGTTCGAG... at -145 (score 39.3)
  iunH (CLOHIR_00398): preQ1-regulated inosine-uridine nucleoside hydrolase (EC 3.2.2.1)
  qrtT (CLOHIR_00399): Substrate-specific component STY3230 of queuosine-regulated ECF transporter
